Enzyme class EC 4.-.-.-: Lyases

Members:

- EC 4.1.-.-: Carbon-carbon lyases
- EC 4.2.-.-: Carbon-oxygen lyases
- EC 4.3.-.-: Carbon-nitrogen lyases
- EC 4.4.-.-: Carbon-sulfur lyases
- EC 4.5.-.-: Carbon-halide lyases
- EC 4.6.-.-: Phosphorus-oxygen lyases
- EC 4.7.-.-: Carbon-phosphorus lyases
- EC 4.8.-.-: Nitrogen-oxygen lyases
- EC 4.98.-.-: ATP-independent chelatases
- EC 4.99.-.-: Other lyases
